Reaction: H+ + NADPH + Phenyl-1,4-benzoquinone <-> NADP+ + Phenylhydroquinone (SABIO-RK)

Kluyveromyces marxianus: NAD(P)H dehydrogenase (quinone) (EC 1.6.5.2), QOR (Q8NJJ9). Source: Molecular cloning and characterization of an NADPH quinone oxidoreductase from Kluyveromyces marxianus (PMID 14536026).
  NADPH + H+ + Phenyl-1,4-benzoquinone => Phenylhydroquinone + NADP+; rate law Michaelis-Menten; recombinant; pH 6.5, 25 °C; Km(Phenyl-1,4-benzoquinone) 0.7286 M, concentration(NADPH) 0.0002 M, kcat/Km(Phenyl-1,4-benzoquinone) 8.167 M^-1 s^-1, kcat 6 s^-1